Histamine biosynthesis: steps and enzymes across species

Class: Amine and polyamine biosynthesis. Curated in 4 organisms.

Sub-pathway: histamine from L-histidine
Step 1 of 1:
- Histidine decarboxylase (EC 4.1.1.22), 4 proteins: L-histidine + H(+) = histamine + CO2
